Tricarboxylic acid cycle in Rickettsia conorii subsp. caspia (strain A-167) (Astrakhan rickettsia)

Class: Carbohydrate metabolism

Sub-pathway: isocitrate from oxaloacetate
Step 1 of 2: Citrate synthase, gene gltA, UniProt Q59136, EC 2.3.3.16
  oxaloacetate + acetyl-CoA + H2O = citrate + CoA + H(+) [RHEA:16845]
